Transport reactions in Haemonchus contortus (part 1 of 17)
Subsystem of Haecon_GEMv05, a genome-scale metabolic model of Haemonchus contortus. It holds 3575 reactions and 234 genes.

1. MAR08771
   GSH [cytosol] => GSH [mitochondria]
   Genes: V3C99_001739
   Evidence: PMID 25637873, 34707288, 35513392

2. MAR07294
   glucosyl-(alpha-D-mannosyl)6-beta-D-mannosyl-diacetylchitobiosyl-L-asparagine (protein) [endoplasmic reticulum] => glucosyl-(alpha-D-mannosyl)6-beta-D-mannosyl-diacetylchitobiosyl-L-asparagine (protein) [Golgi apparatus]

3. MAR07295
   (alpha-D-Glucosyl)3-(alpha-D-mannosyl)8-beta-D-mannosyl-diacetylchitobiosyl-L-asparagine (protein) [endoplasmic reticulum] => (alpha-D-Glucosyl)3-(alpha-D-mannosyl)8-beta-D-mannosyl-diacetylchitobiosyl-L-asparagine (protein) [Golgi apparatus]

4. MAR07296
   (alpha-D-Glucosyl)2-(alpha-D-mannosyl)8-beta-D-mannosyl-diacetylchitobiosyl-L-asparagine (protein) [endoplasmic reticulum] => (alpha-D-Glucosyl)2-(alpha-D-mannosyl)8-beta-D-mannosyl-diacetylchitobiosyl-L-asparagine (protein) [Golgi apparatus]

5. MAR07297
   (alpha-D-Glucosyl)-(alpha-D-mannosyl)8-beta-D-mannosyl-diacetylchitobiosyl-L-asparagine (protein) [endoplasmic reticulum] => (alpha-D-Glucosyl)-(alpha-D-mannosyl)8-beta-D-mannosyl-diacetylchitobiosyl-L-asparagine (protein) [Golgi apparatus]

6. MAR07298
   glucosyl-(alpha-D-mannosyl)7-beta-D-mannosyl-diacetylchitobiosyl-L-asparagine, isoform B (protein) [endoplasmic reticulum] => glucosyl-(alpha-D-mannosyl)7-beta-D-mannosyl-diacetylchitobiosyl-L-asparagine, isoform B (protein) [Golgi apparatus]

7. MAR07299
   glucosyl-(alpha-D-mannosyl)7-beta-D-mannosyl-diacetylchitobiosyl-L-asparagine, isoform C (protein) [endoplasmic reticulum] => glucosyl-(alpha-D-mannosyl)7-beta-D-mannosyl-diacetylchitobiosyl-L-asparagine, isoform C (protein) [Golgi apparatus]

8. MAR07300
   (alpha-D-mannosyl)7-beta-D-mannosyl-diacetylchitobiosyl-L-asparagine, isoform B (protein) [endoplasmic reticulum] => (alpha-D-mannosyl)7-beta-D-mannosyl-diacetylchitobiosyl-L-asparagine, isoform B (protein) [Golgi apparatus]

9. MAR02514
   (4Z,7Z,10Z,13Z,16Z,19Z)-docosahexaenoyl-CoA [cytosol] <=> (4Z,7Z,10Z,13Z,16Z,19Z)-docosahexaenoyl-CoA [peroxisome]

10. MAR02412
   (4Z,7Z,10Z,13Z,16Z)-docosapentaenoyl-CoA [cytosol] <=> (4Z,7Z,10Z,13Z,16Z)-docosapentaenoyl-CoA [peroxisome]

11. MAR03106
   acetyl-CoA [cytosol] <=> acetyl-CoA [peroxisome]

12. MAR03481
   ATP [cytosol] + 2 H2O [cytosol] + (3R)-phytanoyl-CoA [cytosol] <=> ADP [cytosol] + CoA [cytosol] + 2 H+ [cytosol] + (3R)-phytanic acid [peroxisome] + Pi [cytosol]
   Genes: V3C99_011624
   Evidence: PMID 24333844, 33500543

13. MAR03517, EC 1.5.1.10
   4(R),8-dimethyl-nonanoyl-CoA [cytosol] <=> 4(R),8-dimethyl-nonanoyl-CoA [peroxisome]
   Genes: V3C99_013429
   Evidence: PMID 1703300

14. Fatty Acid Transport via Diffusion (MAR01617), EC 1.14.99.1
   (3S)-phytanic acid [extracellular] <=> (3S)-phytanic acid [cytosol]

15. MAR01622
   3alpha,7alpha,12alpha-trihydroxy-5beta-cholestanate [cytosol] + ATP [cytosol] + H2O [cytosol] => 3alpha,7alpha,12alpha-trihydroxy-5beta-cholestanate [peroxisome] + ADP [cytosol] + H+ [cytosol] + Pi [cytosol]
   Genes: V3C99_011624
   Evidence: PMID 17173541

16. MAR01623
   3alpha,7alpha,12alpha-trihydroxy-5beta-cholestanate [cytosol] <=> 3alpha,7alpha,12alpha-trihydroxy-5beta-cholestanate [peroxisome]

17. Lipid, Flip-Flop Intracellular Transport (MAR01779), EC 2.3.1.21
   3alpha,7alpha,12alpha-trihydroxy-5beta-cholestanate [mitochondria] <=> 3alpha,7alpha,12alpha-trihydroxy-5beta-cholestanate [peroxisome]
   Evidence: PMID 12840657

18. MAR01679
   5beta-cholestane-3alpha,7alpha-diol [cytosol] <=> 5beta-cholestane-3alpha,7alpha-diol [mitochondria]
   Evidence: PMID 12543708

19. MAR01694, EC 2.3.1.176, 2.3.1.16
   3alpha,7alpha-dihydroxy-5beta-cholestanate [cytosol] <=> 3alpha,7alpha-dihydroxy-5beta-cholestanate [mitochondria]
   Genes: V3C99_000507 or V3C99_002456 or V3C99_015297
   Evidence: PMID 12543708

20. Lipid, Flip-Flop Intracellular Transport (MAR00221), EC 4.1.1.34
   3alpha,7alpha-dihydroxy-5beta-cholestanate [mitochondria] <=> 3alpha,7alpha-dihydroxy-5beta-cholestanate [peroxisome]
   Evidence: PMID 12840657

21. MAR01695
   3alpha,7alpha-dihydroxy-5beta-cholestanate [cytosol] <=> 3alpha,7alpha-dihydroxy-5beta-cholestanate [endoplasmic reticulum]
   Evidence: PMID 12543708

22. MAR01696
   3alpha,7alpha-dihydroxy-5beta-cholestanate [cytosol] + ATP [cytosol] + H2O [cytosol] => 3alpha,7alpha-dihydroxy-5beta-cholestanate [peroxisome] + ADP [cytosol] + H+ [cytosol] + Pi [cytosol]
   Genes: V3C99_011624
   Evidence: PMID 17173541

23. MAR01701
   25(R)DHCA-CoA [cytosol] <=> 25(R)DHCA-CoA [peroxisome]
   Evidence: PMID 12543708

24. MAR01702
   25(R)DHCA-CoA [endoplasmic reticulum] + 2 ATP [endoplasmic reticulum] + 2 H2O [endoplasmic reticulum] => 25(R)DHCA-CoA [peroxisome] + 2 ADP [endoplasmic reticulum] + 2 H+ [endoplasmic reticulum] + 2 Pi [endoplasmic reticulum]
   Evidence: PMID 12543708, 17034878

25. MAR01717
   chenodeoxycholoyl-CoA [cytosol] <=> chenodeoxycholoyl-CoA [peroxisome]
   Evidence: PMID 10884298, 6469982

26. MAR01725
   chenodeoxycholoyl-CoA [cytosol] <=> chenodeoxycholoyl-CoA [endoplasmic reticulum]
   Evidence: PMID 10884298, 6469982

27. MAR01744
   5beta-cholestan-3alpha,7alpha,12alpha,24(S)-tetrol [cytosol] => 5beta-cholestan-3alpha,7alpha,12alpha,24(S)-tetrol [mitochondria]
   Evidence: PMID 12543708

28. MAR01745
   5beta-cholestan-3alpha,7alpha,24(S)-triol [cytosol] => 5beta-cholestan-3alpha,7alpha,24(S)-triol [mitochondria]
   Evidence: PMID 12543708

29. MAR01752
   tetraHCA [mitochondria] => tetraHCA [cytosol]
   Evidence: PMID 12543708

30. MAR01753
   3,7,24THCA [mitochondria] => 3,7,24THCA [cytosol]
   Evidence: PMID 12543708

31. MAR01758
   25(R)TetraHCA-CoA [cytosol] => 25(R)TetraHCA-CoA [peroxisome]
   Evidence: PMID 12543708

32. MAR01759
   3,7,24THCA-CoA [cytosol] => 3,7,24THCA-CoA [peroxisome]
   Evidence: PMID 12543708

33. MAR01764
   27-hydroxycholesterol [cytosol] <=> 27-hydroxycholesterol [mitochondria]

34. MAR01772
   5beta-cholestane-3alpha,7alpha,12alpha,26-tetrol [cytosol] <=> 5beta-cholestane-3alpha,7alpha,12alpha,26-tetrol [mitochondria]
   Evidence: PMID 12543708

35. MAR01774
   5beta-cholestane-3alpha,7alpha,26-triol [cytosol] => 5beta-cholestane-3alpha,7alpha,26-triol [mitochondria]
   Evidence: PMID 12543708

36. MAR01854
   chenodiol [cytosol] <=> chenodiol [endoplasmic reticulum]
   Evidence: PMID 15975683

37. MAR01857
   2 ATP [peroxisome] + 2 H2O [peroxisome] + taurocholate [peroxisome] => 2 ADP [peroxisome] + 2 H+ [peroxisome] + 2 Pi [peroxisome] + taurocholate [extracellular]
   Evidence: PMID 12663868, 14716480, 15209530, 15297262, 1599411, 17416343, 9068608

38. MAR01855
   Na+ [extracellular] + taurocholate [extracellular] => Na+ [cytosol] + taurocholate [cytosol]
   Genes: V3C99_000669
   Evidence: PMID 6469982

39. Bile Acid Intracellular Transport (MAR01731), EC 6.2.1.5
   taurocholate [extracellular] <=> taurocholate [cytosol]

40. Bile Acid Intracellular Transport (MAR01732), EC 3.2.1.26
   taurocholate [peroxisome] <=> taurocholate [cytosol]

41. MAR01878
   HCO3- [cytosol] + taurocholate [extracellular] => HCO3- [extracellular] + taurocholate [cytosol]
   Genes: V3C99_001827 or V3C99_014582

42. MAR01898
   glutathionyl-leukotriene C4 [cytosol] + HCO3- [cytosol] + noradrenaline [extracellular] <=> glutathionyl-leukotriene C4 [extracellular] + HCO3- [extracellular] + noradrenaline [cytosol]
   Genes: V3C99_014582
   Evidence: PMID 14579113

43. MAR01901
   glutathionyl-leukotriene C4 [cytosol] + HCO3- [cytosol] + serotonin [extracellular] <=> glutathionyl-leukotriene C4 [extracellular] + HCO3- [extracellular] + serotonin [cytosol]
   Genes: V3C99_014582
   Evidence: PMID 14579113

44. MAR01904
   acetylcholine [extracellular] + glutathionyl-leukotriene C4 [cytosol] + HCO3- [cytosol] <=> acetylcholine [cytosol] + glutathionyl-leukotriene C4 [extracellular] + HCO3- [extracellular]
   Genes: V3C99_014582
   Evidence: PMID 14579113

45. MAR01905
   acetylcholine [extracellular] + HCO3- [cytosol] + S-glutathionyl-2-4-dinitrobenzene [cytosol] <=> acetylcholine [cytosol] + HCO3- [extracellular] + S-glutathionyl-2-4-dinitrobenzene [extracellular]
   Genes: V3C99_014582
   Evidence: PMID 14579113

46. MAR01906
   acetylcholine [extracellular] + HCO3- [cytosol] + S-glutathionyl-ethacrynic acid [cytosol] <=> acetylcholine [cytosol] + HCO3- [extracellular] + S-glutathionyl-ethacrynic acid [extracellular]
   Genes: V3C99_014582
   Evidence: PMID 14579113

47. MAR06216
   acetylcholine [extracellular] + GSH [cytosol] + HCO3- [cytosol] <=> acetylcholine [cytosol] + GSH [extracellular] + HCO3- [extracellular]
   Genes: V3C99_014582
   Evidence: PMID 14579113

48. MAR07681
   3 acetylcholine [cytosol] + 2 ATP [cytosol] + 2 H2O [cytosol] => 3 acetylcholine [extracellular] + 2 ADP [cytosol] + 2 H+ [cytosol] + 2 Pi [cytosol]
   Genes: V3C99_009415

49. MAR08363
   acetylcholine [cytosol] <=> acetylcholine [nucleus]

50. Acetylcholine Secretion via Secretory Vesicle (ATP Driven) (MAR00058)
   acetylcholine [cytosol] + ATP [cytosol] + H2O [cytosol] => acetylcholine [extracellular] + ADP [cytosol] + H+ [cytosol] + Pi [cytosol]
   Genes: V3C99_009415
   Evidence: PMID 12827358, 15383652

51. MAR04436
   GSH [cytosol] + HCO3- [cytosol] + histamine [extracellular] <=> GSH [extracellular] + HCO3- [extracellular] + histamine [cytosol]
   Genes: V3C99_014582
   Evidence: PMID 14579113

52. MAR06060
   GSH [cytosol] + HCO3- [cytosol] + lithocholate [extracellular] <=> GSH [extracellular] + HCO3- [extracellular] + lithocholate [cytosol]
   Genes: V3C99_014582
   Evidence: PMID 11076394, 11076396, 14579113

53. MAR06061
   GSH [cytosol] + HCO3- [cytosol] + taurolithocholate [extracellular] <=> GSH [extracellular] + HCO3- [extracellular] + taurolithocholate [cytosol]
   Genes: V3C99_014582
   Evidence: PMID 11076394, 11076396, 14579113

54. MAR06062
   glycolithocholate [extracellular] + GSH [cytosol] + HCO3- [cytosol] <=> glycolithocholate [cytosol] + GSH [extracellular] + HCO3- [extracellular]
   Genes: V3C99_014582
   Evidence: PMID 11076394, 11076396, 14579113

55. MAR06074
   glutathionyl-leukotriene C4 [cytosol] + glycolithocholate [extracellular] + HCO3- [cytosol] <=> glutathionyl-leukotriene C4 [extracellular] + glycolithocholate [cytosol] + HCO3- [extracellular]
   Genes: V3C99_014582
   Evidence: PMID 11076394, 11076396, 14579113

56. MAR01907
   dopamine [extracellular] + glutathionyl-leukotriene C4 [cytosol] + HCO3- [cytosol] <=> dopamine [cytosol] + glutathionyl-leukotriene C4 [extracellular] + HCO3- [extracellular]
   Genes: V3C99_014582
   Evidence: PMID 14579113

57. MAR01908
   dopamine [extracellular] + HCO3- [cytosol] + S-glutathionyl-2-4-dinitrobenzene [cytosol] <=> dopamine [cytosol] + HCO3- [extracellular] + S-glutathionyl-2-4-dinitrobenzene [extracellular]
   Genes: V3C99_014582
   Evidence: PMID 14579113

58. MAR01909
   dopamine [extracellular] + HCO3- [cytosol] + S-glutathionyl-ethacrynic acid [cytosol] <=> dopamine [cytosol] + HCO3- [extracellular] + S-glutathionyl-ethacrynic acid [extracellular]
   Genes: V3C99_014582
   Evidence: PMID 14579113

59. MAR06217
   dopamine [extracellular] + GSH [cytosol] + HCO3- [cytosol] <=> dopamine [cytosol] + GSH [extracellular] + HCO3- [extracellular]
   Genes: V3C99_014582
   Evidence: PMID 14579113

60. MAR07636
   2 ATP [cytosol] + 3 dopamine [cytosol] + 2 H2O [cytosol] => 2 ADP [cytosol] + 3 dopamine [extracellular] + 2 H+ [cytosol] + 2 Pi [cytosol]
   Genes: V3C99_017761

61. MAR06733
   dopamine [extracellular] + 2 Na+ [extracellular] => dopamine [cytosol] + 2 Na+ [cytosol]
   Genes: V3C99_002815

62. Secretion of Dopamine via Secretory Vesicle (ATP Driven) (MAR00334), EC 2.1.1.6
   ATP [cytosol] + dopamine [cytosol] + H2O [cytosol] => ADP [cytosol] + dopamine [extracellular] + H+ [cytosol] + Pi [cytosol]
   Genes: V3C99_017761
   Evidence: PMID 12827358, 15383652

63. MAR06063
   GSH [cytosol] + HCO3- [cytosol] + ursodeoxycholate [extracellular] <=> GSH [extracellular] + HCO3- [extracellular] + ursodeoxycholate [cytosol]
   Genes: V3C99_014582
   Evidence: PMID 11076394, 11076396, 14579113

64. MAR06064
   GSH [cytosol] + HCO3- [cytosol] + tauroursodeoxycholate [extracellular] <=> GSH [extracellular] + HCO3- [extracellular] + tauroursodeoxycholate [cytosol]
   Genes: V3C99_014582
   Evidence: PMID 11076394, 11076396, 14579113

65. MAR06065
   glycoursodeoxycholate [extracellular] + GSH [cytosol] + HCO3- [cytosol] <=> glycoursodeoxycholate [cytosol] + GSH [extracellular] + HCO3- [extracellular]
   Genes: V3C99_014582
   Evidence: PMID 11076394, 11076396, 14579113

66. MAR06083
   glutathionyl-leukotriene C4 [cytosol] + glycoursodeoxycholate [extracellular] + HCO3- [cytosol] <=> glutathionyl-leukotriene C4 [extracellular] + glycoursodeoxycholate [cytosol] + HCO3- [extracellular]
   Genes: V3C99_014582
   Evidence: PMID 11076394, 11076396, 14579113

67. MAR04433
   glutathionyl-leukotriene C4 [cytosol] + HCO3- [cytosol] + histamine [extracellular] <=> glutathionyl-leukotriene C4 [extracellular] + HCO3- [extracellular] + histamine [cytosol]
   Genes: V3C99_014582
   Evidence: PMID 14579113

68. MAR06068
   glutathionyl-leukotriene C4 [cytosol] + HCO3- [cytosol] + lithocholate [extracellular] <=> glutathionyl-leukotriene C4 [extracellular] + HCO3- [extracellular] + lithocholate [cytosol]
   Genes: V3C99_014582
   Evidence: PMID 11076394, 11076396, 14579113

69. MAR06071
   glutathionyl-leukotriene C4 [cytosol] + HCO3- [cytosol] + taurolithocholate [extracellular] <=> glutathionyl-leukotriene C4 [extracellular] + HCO3- [extracellular] + taurolithocholate [cytosol]
   Genes: V3C99_014582
   Evidence: PMID 11076394, 11076396, 14579113

70. MAR06077
   glutathionyl-leukotriene C4 [cytosol] + HCO3- [cytosol] + ursodeoxycholate [extracellular] <=> glutathionyl-leukotriene C4 [extracellular] + HCO3- [extracellular] + ursodeoxycholate [cytosol]
   Genes: V3C99_014582
   Evidence: PMID 11076394, 11076396, 14579113

71. MAR06080
   glutathionyl-leukotriene C4 [cytosol] + HCO3- [cytosol] + tauroursodeoxycholate [extracellular] <=> glutathionyl-leukotriene C4 [extracellular] + HCO3- [extracellular] + tauroursodeoxycholate [cytosol]
   Genes: V3C99_014582
   Evidence: PMID 11076394, 11076396, 14579113

72. MAR06086
   glutathionyl-leukotriene C4 [cytosol] + HCO3- [cytosol] + sulfoglycolithocholate [extracellular] <=> glutathionyl-leukotriene C4 [extracellular] + HCO3- [extracellular] + sulfoglycolithocholate [cytosol]
   Genes: V3C99_014582
   Evidence: PMID 11076394, 11076396, 14579113

73. MAR06089
   glutathionyl-leukotriene C4 [cytosol] + HCO3- [cytosol] + sulfotaurolithocholate [extracellular] <=> glutathionyl-leukotriene C4 [extracellular] + HCO3- [extracellular] + sulfotaurolithocholate [cytosol]
   Genes: V3C99_014582
   Evidence: PMID 11076394, 11076396, 14579113

74. MAR06092
   glutathionyl-leukotriene C4 [cytosol] + HCO3- [cytosol] + sulfochenodeoxycholate [extracellular] <=> glutathionyl-leukotriene C4 [extracellular] + HCO3- [extracellular] + sulfochenodeoxycholate [cytosol]
   Genes: V3C99_014582
   Evidence: PMID 11076394, 11076396, 14579113

75. MAR06108
   bilirubin [extracellular] + glutathionyl-leukotriene C4 [cytosol] + HCO3- [cytosol] <=> bilirubin [cytosol] + glutathionyl-leukotriene C4 [extracellular] + HCO3- [extracellular]
   Genes: V3C99_014582
   Evidence: PMID 14579113, 11076396

76. MAR06095
   bilirubin [extracellular] + GSH [cytosol] + HCO3- [cytosol] <=> bilirubin [cytosol] + GSH [extracellular] + HCO3- [extracellular]
   Genes: V3C99_014582
   Evidence: PMID 11076394, 11076396, 14579113

77. MAR06109
   bilirubin [extracellular] + HCO3- [cytosol] + S-glutathionyl-2-4-dinitrobenzene [cytosol] <=> bilirubin [cytosol] + HCO3- [extracellular] + S-glutathionyl-2-4-dinitrobenzene [extracellular]
   Genes: V3C99_014582
   Evidence: PMID 14579113, 11076396

78. MAR06110
   bilirubin [extracellular] + HCO3- [cytosol] + S-glutathionyl-ethacrynic acid [cytosol] <=> bilirubin [cytosol] + HCO3- [extracellular] + S-glutathionyl-ethacrynic acid [extracellular]
   Genes: V3C99_014582
   Evidence: PMID 14579113, 11076396

79. MAR04765
   bilirubin [cytosol] <=> bilirubin [endoplasmic reticulum]
   Evidence: PMID 12883891, 12856180, 11023036, 1554704, 18021224, 4553030, 793184, 8725559, 8781017, 12739169

80. MAR01899
   HCO3- [cytosol] + noradrenaline [extracellular] + S-glutathionyl-2-4-dinitrobenzene [cytosol] <=> HCO3- [extracellular] + noradrenaline [cytosol] + S-glutathionyl-2-4-dinitrobenzene [extracellular]
   Genes: V3C99_014582
   Evidence: PMID 14579113

81. MAR01900
   HCO3- [cytosol] + noradrenaline [extracellular] + S-glutathionyl-ethacrynic acid [cytosol] <=> HCO3- [extracellular] + noradrenaline [cytosol] + S-glutathionyl-ethacrynic acid [extracellular]
   Genes: V3C99_014582
   Evidence: PMID 14579113

82. MAR01902
   HCO3- [cytosol] + serotonin [extracellular] + S-glutathionyl-2-4-dinitrobenzene [cytosol] <=> HCO3- [extracellular] + serotonin [cytosol] + S-glutathionyl-2-4-dinitrobenzene [extracellular]
   Genes: V3C99_014582
   Evidence: PMID 14579113

83. MAR01903
   HCO3- [cytosol] + serotonin [extracellular] + S-glutathionyl-ethacrynic acid [cytosol] <=> HCO3- [extracellular] + serotonin [cytosol] + S-glutathionyl-ethacrynic acid [extracellular]
   Genes: V3C99_014582
   Evidence: PMID 14579113

84. MAR04434
   HCO3- [cytosol] + histamine [extracellular] + S-glutathionyl-2-4-dinitrobenzene [cytosol] <=> HCO3- [extracellular] + histamine [cytosol] + S-glutathionyl-2-4-dinitrobenzene [extracellular]
   Genes: V3C99_014582
   Evidence: PMID 14579113

85. MAR04435
   HCO3- [cytosol] + histamine [extracellular] + S-glutathionyl-ethacrynic acid [cytosol] <=> HCO3- [extracellular] + histamine [cytosol] + S-glutathionyl-ethacrynic acid [extracellular]
   Genes: V3C99_014582
   Evidence: PMID 14579113

86. MAR06066
   GSH [cytosol] + HCO3- [cytosol] + sulfoglycolithocholate [extracellular] <=> GSH [extracellular] + HCO3- [extracellular] + sulfoglycolithocholate [cytosol]
   Genes: V3C99_014582
   Evidence: PMID 11076394, 11076396, 14579113

87. MAR06067
   GSH [cytosol] + HCO3- [cytosol] + sulfotaurolithocholate [extracellular] <=> GSH [extracellular] + HCO3- [extracellular] + sulfotaurolithocholate [cytosol]
   Genes: V3C99_014582
   Evidence: PMID 11076394, 11076396, 14579113

88. MAR06097
   GSH [cytosol] + HCO3- [cytosol] + thyroxine [extracellular] <=> GSH [extracellular] + HCO3- [extracellular] + thyroxine [cytosol]
   Genes: V3C99_014582
   Evidence: PMID 11076394, 11076396, 14579113

89. MAR06099
   GSH [cytosol] + HCO3- [cytosol] + triiodothyronine [extracellular] <=> GSH [extracellular] + HCO3- [extracellular] + triiodothyronine [cytosol]
   Genes: V3C99_014582
   Evidence: PMID 11076394, 11076396, 14579113

90. MAR06100
   GSH [cytosol] + HCO3- [cytosol] + reverse triiodthyronine [extracellular] <=> GSH [extracellular] + HCO3- [extracellular] + reverse triiodthyronine [cytosol]
   Genes: V3C99_014582
   Evidence: PMID 11076394, 11076396, 14579113

91. MAR06102
   GSH [cytosol] + HCO3- [cytosol] + prostaglandin E2 [extracellular] <=> GSH [extracellular] + HCO3- [extracellular] + prostaglandin E2 [cytosol]
   Genes: V3C99_014582
   Evidence: PMID 11076394, 11076396, 14579113

92. MAR06214
   GSH [cytosol] + HCO3- [cytosol] + noradrenaline [extracellular] <=> GSH [extracellular] + HCO3- [extracellular] + noradrenaline [cytosol]
   Genes: V3C99_014582
   Evidence: PMID 14579113

93. MAR06215
   GSH [cytosol] + HCO3- [cytosol] + serotonin [extracellular] <=> GSH [extracellular] + HCO3- [extracellular] + serotonin [cytosol]
   Genes: V3C99_014582
   Evidence: PMID 14579113

94. MAR06069
   HCO3- [cytosol] + lithocholate [extracellular] + S-glutathionyl-2-4-dinitrobenzene [cytosol] <=> HCO3- [extracellular] + lithocholate [cytosol] + S-glutathionyl-2-4-dinitrobenzene [extracellular]
   Genes: V3C99_014582
   Evidence: PMID 11076394, 11076396, 14579113

95. MAR06070
   HCO3- [cytosol] + lithocholate [extracellular] + S-glutathionyl-ethacrynic acid [cytosol] <=> HCO3- [extracellular] + lithocholate [cytosol] + S-glutathionyl-ethacrynic acid [extracellular]
   Genes: V3C99_014582
   Evidence: PMID 11076394, 11076396, 14579113

96. MAR06072
   HCO3- [cytosol] + S-glutathionyl-2-4-dinitrobenzene [cytosol] + taurolithocholate [extracellular] <=> HCO3- [extracellular] + S-glutathionyl-2-4-dinitrobenzene [extracellular] + taurolithocholate [cytosol]
   Genes: V3C99_014582
   Evidence: PMID 11076394, 11076396, 14579113

97. MAR06073
   HCO3- [cytosol] + S-glutathionyl-ethacrynic acid [cytosol] + taurolithocholate [extracellular] <=> HCO3- [extracellular] + S-glutathionyl-ethacrynic acid [extracellular] + taurolithocholate [cytosol]
   Genes: V3C99_014582
   Evidence: PMID 11076394, 11076396, 14579113

98. MAR06075
   glycolithocholate [extracellular] + HCO3- [cytosol] + S-glutathionyl-2-4-dinitrobenzene [cytosol] <=> glycolithocholate [cytosol] + HCO3- [extracellular] + S-glutathionyl-2-4-dinitrobenzene [extracellular]
   Genes: V3C99_014582
   Evidence: PMID 11076394, 11076396, 14579113

99. MAR06076
   glycolithocholate [extracellular] + HCO3- [cytosol] + S-glutathionyl-ethacrynic acid [cytosol] <=> glycolithocholate [cytosol] + HCO3- [extracellular] + S-glutathionyl-ethacrynic acid [extracellular]
   Genes: V3C99_014582
   Evidence: PMID 11076394, 11076396, 14579113

100. MAR06078
   HCO3- [cytosol] + S-glutathionyl-2-4-dinitrobenzene [cytosol] + ursodeoxycholate [extracellular] <=> HCO3- [extracellular] + S-glutathionyl-2-4-dinitrobenzene [extracellular] + ursodeoxycholate [cytosol]
   Genes: V3C99_014582
   Evidence: PMID 11076394, 11076396, 14579113

101. MAR06079
   HCO3- [cytosol] + S-glutathionyl-ethacrynic acid [cytosol] + ursodeoxycholate [extracellular] <=> HCO3- [extracellular] + S-glutathionyl-ethacrynic acid [extracellular] + ursodeoxycholate [cytosol]
   Genes: V3C99_014582
   Evidence: PMID 11076394, 11076396, 14579113

102. MAR06081
   HCO3- [cytosol] + S-glutathionyl-2-4-dinitrobenzene [cytosol] + tauroursodeoxycholate [extracellular] <=> HCO3- [extracellular] + S-glutathionyl-2-4-dinitrobenzene [extracellular] + tauroursodeoxycholate [cytosol]
   Genes: V3C99_014582
   Evidence: PMID 11076394, 11076396, 14579113

103. MAR06082
   HCO3- [cytosol] + S-glutathionyl-ethacrynic acid [cytosol] + tauroursodeoxycholate [extracellular] <=> HCO3- [extracellular] + S-glutathionyl-ethacrynic acid [extracellular] + tauroursodeoxycholate [cytosol]
   Genes: V3C99_014582
   Evidence: PMID 11076394, 11076396, 14579113

104. MAR06084
   glycoursodeoxycholate [extracellular] + HCO3- [cytosol] + S-glutathionyl-2-4-dinitrobenzene [cytosol] <=> glycoursodeoxycholate [cytosol] + HCO3- [extracellular] + S-glutathionyl-2-4-dinitrobenzene [extracellular]
   Genes: V3C99_014582
   Evidence: PMID 11076394, 11076396, 14579113

105. MAR06085
   glycoursodeoxycholate [extracellular] + HCO3- [cytosol] + S-glutathionyl-ethacrynic acid [cytosol] <=> glycoursodeoxycholate [cytosol] + HCO3- [extracellular] + S-glutathionyl-ethacrynic acid [extracellular]
   Genes: V3C99_014582
   Evidence: PMID 11076394, 11076396, 14579113

106. MAR06087
   HCO3- [cytosol] + S-glutathionyl-2-4-dinitrobenzene [cytosol] + sulfoglycolithocholate [extracellular] <=> HCO3- [extracellular] + S-glutathionyl-2-4-dinitrobenzene [extracellular] + sulfoglycolithocholate [cytosol]
   Genes: V3C99_014582
   Evidence: PMID 11076394, 11076396, 14579113

107. MAR06088
   HCO3- [cytosol] + S-glutathionyl-ethacrynic acid [cytosol] + sulfoglycolithocholate [extracellular] <=> HCO3- [extracellular] + S-glutathionyl-ethacrynic acid [extracellular] + sulfoglycolithocholate [cytosol]
   Genes: V3C99_014582
   Evidence: PMID 11076394, 11076396, 14579113

108. MAR06090
   HCO3- [cytosol] + S-glutathionyl-2-4-dinitrobenzene [cytosol] + sulfotaurolithocholate [extracellular] <=> HCO3- [extracellular] + S-glutathionyl-2-4-dinitrobenzene [extracellular] + sulfotaurolithocholate [cytosol]
   Genes: V3C99_014582
   Evidence: PMID 11076394, 11076396, 14579113

109. MAR06091
   HCO3- [cytosol] + S-glutathionyl-ethacrynic acid [cytosol] + sulfotaurolithocholate [extracellular] <=> HCO3- [extracellular] + S-glutathionyl-ethacrynic acid [extracellular] + sulfotaurolithocholate [cytosol]
   Genes: V3C99_014582
   Evidence: PMID 11076394, 11076396, 14579113

110. MAR06093
   HCO3- [cytosol] + S-glutathionyl-2-4-dinitrobenzene [cytosol] + sulfochenodeoxycholate [extracellular] <=> HCO3- [extracellular] + S-glutathionyl-2-4-dinitrobenzene [extracellular] + sulfochenodeoxycholate [cytosol]
   Genes: V3C99_014582
   Evidence: PMID 11076394, 11076396, 14579113

111. MAR06094
   HCO3- [cytosol] + S-glutathionyl-ethacrynic acid [cytosol] + sulfochenodeoxycholate [extracellular] <=> HCO3- [extracellular] + S-glutathionyl-ethacrynic acid [extracellular] + sulfochenodeoxycholate [cytosol]
   Genes: V3C99_014582
   Evidence: PMID 11076394, 11076396, 14579113

112. MAR06111
   glutathionyl-leukotriene C4 [cytosol] + HCO3- [cytosol] + thyroxine [extracellular] <=> glutathionyl-leukotriene C4 [extracellular] + HCO3- [extracellular] + thyroxine [cytosol]
   Genes: V3C99_014582
   Evidence: PMID 14579113, 11076396

113. MAR06114
   glutathionyl-leukotriene C4 [cytosol] + HCO3- [cytosol] + triiodothyronine [extracellular] <=> glutathionyl-leukotriene C4 [extracellular] + HCO3- [extracellular] + triiodothyronine [cytosol]
   Genes: V3C99_014582
   Evidence: PMID 14579113, 11076396

114. MAR06117
   glutathionyl-leukotriene C4 [cytosol] + HCO3- [cytosol] + reverse triiodthyronine [extracellular] <=> glutathionyl-leukotriene C4 [extracellular] + HCO3- [extracellular] + reverse triiodthyronine [cytosol]
   Genes: V3C99_014582
   Evidence: PMID 14579113, 11076396

115. MAR06120
   glutathionyl-leukotriene C4 [cytosol] + HCO3- [cytosol] + prostaglandin E2 [extracellular] <=> glutathionyl-leukotriene C4 [extracellular] + HCO3- [extracellular] + prostaglandin E2 [cytosol]
   Genes: V3C99_014582
   Evidence: PMID 14579113, 11076396

116. MAR06112
   HCO3- [cytosol] + S-glutathionyl-2-4-dinitrobenzene [cytosol] + thyroxine [extracellular] <=> HCO3- [extracellular] + S-glutathionyl-2-4-dinitrobenzene [extracellular] + thyroxine [cytosol]
   Genes: V3C99_014582
   Evidence: PMID 14579113, 11076396

117. MAR06113
   HCO3- [cytosol] + S-glutathionyl-ethacrynic acid [cytosol] + thyroxine [extracellular] <=> HCO3- [extracellular] + S-glutathionyl-ethacrynic acid [extracellular] + thyroxine [cytosol]
   Genes: V3C99_014582
   Evidence: PMID 14579113, 11076396

118. MAR06115
   HCO3- [cytosol] + S-glutathionyl-2-4-dinitrobenzene [cytosol] + triiodothyronine [extracellular] <=> HCO3- [extracellular] + S-glutathionyl-2-4-dinitrobenzene [extracellular] + triiodothyronine [cytosol]
   Genes: V3C99_014582
   Evidence: PMID 14579113, 11076396

119. MAR06116
   HCO3- [cytosol] + S-glutathionyl-ethacrynic acid [cytosol] + triiodothyronine [extracellular] <=> HCO3- [extracellular] + S-glutathionyl-ethacrynic acid [extracellular] + triiodothyronine [cytosol]
   Genes: V3C99_014582
   Evidence: PMID 14579113, 11076396

120. MAR06118
   HCO3- [cytosol] + reverse triiodthyronine [extracellular] + S-glutathionyl-2-4-dinitrobenzene [cytosol] <=> HCO3- [extracellular] + reverse triiodthyronine [cytosol] + S-glutathionyl-2-4-dinitrobenzene [extracellular]
   Genes: V3C99_014582
   Evidence: PMID 14579113, 11076396

121. MAR06119
   HCO3- [cytosol] + reverse triiodthyronine [extracellular] + S-glutathionyl-ethacrynic acid [cytosol] <=> HCO3- [extracellular] + reverse triiodthyronine [cytosol] + S-glutathionyl-ethacrynic acid [extracellular]
   Genes: V3C99_014582
   Evidence: PMID 14579113, 11076396

122. MAR06121
   HCO3- [cytosol] + prostaglandin E2 [extracellular] + S-glutathionyl-2-4-dinitrobenzene [cytosol] <=> HCO3- [extracellular] + prostaglandin E2 [cytosol] + S-glutathionyl-2-4-dinitrobenzene [extracellular]
   Genes: V3C99_014582
   Evidence: PMID 14579113, 11076396

123. MAR06122
   HCO3- [cytosol] + prostaglandin E2 [extracellular] + S-glutathionyl-ethacrynic acid [cytosol] <=> HCO3- [extracellular] + prostaglandin E2 [cytosol] + S-glutathionyl-ethacrynic acid [extracellular]
   Genes: V3C99_014582
   Evidence: PMID 14579113, 11076396

124. Bicarbonate Transport (HCl/ (Hcl/NaHCO3 Antiport) (MAR01525)
   chloride [cytosol] + H+ [cytosol] + HCO3- [extracellular] + Na+ [extracellular] <=> chloride [extracellular] + H+ [extracellular] + HCO3- [cytosol] + Na+ [cytosol]
   Genes: V3C99_004763
   Evidence: PMID 14722772

125. MAR04956
   2 chloride [extracellular] + K+ [extracellular] + Na+ [extracellular] => 2 chloride [cytosol] + K+ [cytosol] + Na+ [cytosol]
   Genes: V3C99_014311
   Evidence: PMID 12739168, 8640224

126. MAR05990
   chloride [cytosol] + K+ [cytosol] => chloride [extracellular] + K+ [extracellular]
   Genes: V3C99_009272
   Evidence: PMID 12739168, 8663127

127. MAR06058
   chloride [extracellular] => chloride [cytosol]
   Genes: V3C99_004142 or V3C99_009264 or V3C99_010285 or V3C99_017215 or V3C99_019087
   Evidence: PMID 12811560

128. Transport of 3-Ureidopropionate (MAR09459)
   chloride [extracellular] + 2 Na+ [extracellular] + 3-ureidopropionate [extracellular] <=> 3-ureidopropionate [cytosol] + chloride [cytosol] + 2 Na+ [cytosol]

129. Transport of 3-Ureidopropionate (MAR09526)
   H+ [extracellular] + 3-ureidopropionate [extracellular] <=> 3-ureidopropionate [cytosol] + H+ [cytosol]

130. Transport of 3-Ureidopropionate (MAR09533)
   3-ureidopropionate [extracellular] <=> 3-ureidopropionate [cytosol]

131. Malonate Transport, Antiport with Chloride (MAR10361)
   chloride [extracellular] + malonate [cytosol] <=> chloride [cytosol] + malonate [extracellular]
   Evidence: PMID 3627105

132. Transport of L-Cysteate, Taurine Transport System (MAR10379)
   chloride [extracellular] + 2 Na+ [extracellular] + L-cysteate [extracellular] <=> chloride [cytosol] + L-cysteate [cytosol] + 2 Na+ [cytosol]
   Evidence: PMID 4716833

133. Chloride Hydroxide Mitochondrial Transport (MAR13027)
   hydroxide [cytosol] + chloride [mitochondria] <=> chloride [cytosol] + hydroxide [mitochondria]

134. CLCFTRtm (MAR13077)
   chloride [cytosol] <=> chloride [mitochondria]

135. Transport of L-Cysteate, Diffusion (MAR12112)
   L-cysteate [cytosol] => L-cysteate [mitochondria]

136. MAR07903
   malonate [cytosol] <=> malonate [extracellular]

137. Malonate Transport, Antiport with Bicarbonate (MAR10362)
   HCO3- [extracellular] + malonate [cytosol] <=> HCO3- [cytosol] + malonate [extracellular]
   Evidence: PMID 3627105

138. MAR01914
   HCO3- [cytosol] + sulfate [extracellular] => HCO3- [extracellular] + sulfate [cytosol]
   Genes: V3C99_004142 or V3C99_009264 or V3C99_010285 or V3C99_017215 or V3C99_019087
   Evidence: PMID 12759755

139. Transport of Phosphoenolpyruvate (MAR09112), EC 1.5.1.2
   HCO3- [extracellular] + PEP [cytosol] <=> HCO3- [cytosol] + PEP [extracellular]

140. MAR04946
   2 HCO3- [cytosol] + sulfate [extracellular] => 2 HCO3- [extracellular] + sulfate [cytosol]
   Genes: V3C99_004142 or V3C99_009264 or V3C99_010285 or V3C99_017215 or V3C99_019087
   Evidence: PMID 12759755

141. Folate Transport by OATP (MAR09885)
   folate [extracellular] + HCO3- [cytosol] <=> folate [cytosol] + HCO3- [extracellular]
   Genes: V3C99_014582

142. MAR05006
   folate [cytosol] => folate [mitochondria]
   Evidence: PMID 14739191, 14977409, 14998787, 16109384, 16171773, 16750224

143. Folate Transport by ABCa11 (MAR09882)
   ATP [cytosol] + folate [cytosol] + H2O [cytosol] => ADP [cytosol] + folate [extracellular] + H+ [cytosol] + Pi [cytosol]
   Genes: V3C99_006669 or V3C99_010198 or V3C99_017265 or V3C99_019165

144. Transport of Deoxycholate, Antiport with Bicarbonate (MAR10015)
   3alpha,12alpha-dihydroxy-5beta-cholanate [cytosol] + HCO3- [extracellular] <=> HCO3- [cytosol] + 3alpha,12alpha-dihydroxy-5beta-cholanate [extracellular]
   Evidence: PMID 9334206

145. MAR05432
   HCO3- [cytosol] + Na+ [cytosol] => HCO3- [extracellular] + Na+ [extracellular]
   Genes: V3C99_004763

146. Transport of Taurodeoxycholate, Antiport with Bicarbonate (MAR10021)
   HCO3- [extracellular] + taurodeoxycholate [cytosol] <=> HCO3- [cytosol] + taurodeoxycholate [extracellular]
   Evidence: PMID 9334206

147. MAR05448
   HCO3- [cytosol] + 2 Na+ [cytosol] => HCO3- [extracellular] + 2 Na+ [extracellular]
   Genes: V3C99_004763
   Evidence: PMID 14722772

148. Transport of 5Beta-Cholestane-3Alpha, 7Alpha, 12Alpha, 24S, 25-Pentol, Atiport with Bicarbonate (MAR10156)
   HCO3- [extracellular] + 5beta-cholestane-3alpha,7alpha,12alpha,24s,25-pentol [cytosol] <=> HCO3- [cytosol] + 5beta-cholestane-3alpha,7alpha,12alpha,24s,25-pentol [extracellular]
   Evidence: PMID 9334206

149. MAR06096
   HCO3- [cytosol] + thyroxine [extracellular] => HCO3- [extracellular] + thyroxine [cytosol]
   Genes: V3C99_001827 or V3C99_014582

150. 12-Dehydrocholic acid transport via bicarbonate countertransport (MAR12143)
   HCO3- [cytosol] + 12-Dehydrocholic acid; 12-Oxodeoxycholic acid; 12oxo-3alpha,7alpha-Dihydroxy-5beta-cholan-24-oic acid [extracellular] <=> HCO3- [extracellular] + 12-Dehydrocholic acid; 12-Oxodeoxycholic acid; 12oxo-3alpha,7alpha-Dihydroxy-5beta-cholan-24-oic acid [cytosol]
   Genes: V3C99_014582
   Evidence: PMID 25210150, 26579438

151. 12-Dehydrocholic acid ABC bile acid transporter (MAR12142)
   ATP [cytosol] + H2O [cytosol] + 12-Dehydrocholic acid; 12-Oxodeoxycholic acid; 12oxo-3alpha,7alpha-Dihydroxy-5beta-cholan-24-oic acid [cytosol] => ADP [cytosol] + H+ [cytosol] + Pi [cytosol] + 12-Dehydrocholic acid; 12-Oxodeoxycholic acid; 12oxo-3alpha,7alpha-Dihydroxy-5beta-cholan-24-oic acid [extracellular]
   Genes: V3C99_006669 or V3C99_010198 or V3C99_017265
   Evidence: PMID 25210150, 26579438, 23506869

152. 12-Dehydrocholic acid transport via sodium cotransport (MAR12144)
   2 Na+ [extracellular] + 12-Dehydrocholic acid; 12-Oxodeoxycholic acid; 12oxo-3alpha,7alpha-Dihydroxy-5beta-cholan-24-oic acid [extracellular] => 2 Na+ [cytosol] + 12-Dehydrocholic acid; 12-Oxodeoxycholic acid; 12oxo-3alpha,7alpha-Dihydroxy-5beta-cholan-24-oic acid [cytosol]
   Genes: V3C99_000669 or V3C99_010964
   Evidence: PMID 25210150, 26579438

153. 3-Dehydrochenodeoxycholic acid transport via bicarbonate countertransport (MAR12148)
   HCO3- [cytosol] + 3-Dehydrochenodeoxychollyc acid; 7oxo-3alpha-hydroxy-5beta-cholan-24-oic acid [extracellular] <=> HCO3- [extracellular] + 3-Dehydrochenodeoxychollyc acid; 7oxo-3alpha-hydroxy-5beta-cholan-24-oic acid [cytosol]
   Genes: V3C99_014582
   Evidence: PMID 25210150, 26579438

154. 3-Dehydrocholic acid  transport via bicarbonate countertransport (MAR12151)
   HCO3- [cytosol] + 3-Dehydrocholic acid; 3oxo-7alpha,12alpha-Dihydroxy-5beta-cholan-24-oic acid [extracellular] <=> HCO3- [extracellular] + 3-Dehydrocholic acid; 3oxo-7alpha,12alpha-Dihydroxy-5beta-cholan-24-oic acid [cytosol]
   Genes: V3C99_014582
   Evidence: PMID 25210150, 26579438

155. 3-dehydro-deoxycholic acid transport via bicarbonate countertransport (MAR12155)
   HCO3- [cytosol] + 3-dehydro-Deoxycholate [extracellular] <=> HCO3- [extracellular] + 3-dehydro-Deoxycholate [cytosol]
   Genes: V3C99_014582
   Evidence: PMID 25210150, 26579438

156. 3-dehydro-lithocholic acid transport via bicarbonate countertransport (MAR12159)
   HCO3- [cytosol] + 3-dehydro-Lithocholate [extracellular] <=> HCO3- [extracellular] + 3-dehydro-Lithocholate [cytosol]
   Genes: V3C99_014582
   Evidence: PMID 25210150, 26579438

157. 7-Dehydrochenodeoxycholic acid transport via bicarbonate countertransport (MAR12162)
   HCO3- [cytosol] + 7-Dehydrochenodeoxycholic acid; 7oxo-3alpha-hydroxy-5beta-cholan-24-oic acid [extracellular] <=> HCO3- [extracellular] + 7-Dehydrochenodeoxycholic acid; 7oxo-3alpha-hydroxy-5beta-cholan-24-oic acid [cytosol]
   Genes: V3C99_014582
   Evidence: PMID 25210150, 26579438

158. 7-Dehydrocholic acid transport via bicarbonate countertransport (MAR12165)
   HCO3- [cytosol] + 7-Dehydrocholic acid; 7-Oxodeoxycholic acid; 7oxo-3alpha,12alpha-Dihydroxy-5beta-cholan-24-oic acid [extracellular] <=> HCO3- [extracellular] + 7-Dehydrocholic acid; 7-Oxodeoxycholic acid; 7oxo-3alpha,12alpha-Dihydroxy-5beta-cholan-24-oic acid [cytosol]
   Genes: V3C99_014582
   Evidence: PMID 25210150, 26579438

159. Cholic acid 3-sulfate transport via bicarbonate countertransport (MAR12172)
   HCO3- [cytosol] + Cholic acid 3-sulfate [extracellular] <=> HCO3- [extracellular] + Cholic acid 3-sulfate [cytosol]
   Genes: V3C99_014582
   Evidence: PMID 19131563